Organism: Pseudomonas aeruginosa PAO1
Source: PAMDB

Reactions of these enzymes among the pathway's metabolites:
1. Succinyl-CoA + Adenosine diphosphate + Phosphate + ADP => Adenosine triphosphate + Coenzyme A + Succinic acid; enzyme: Succinyl-CoA ligase [ADP-forming] subunit alpha (sucD), Succinyl-CoA ligase [ADP-forming] subunit beta (sucC)

Proteins:
5,10-methylenetetrahydrofolate reductase (metF, PA0430); Acetate kinase (ackA, PA0836); Acetyl-CoA acetyltransferase (atoB, PA2001); Acetyl-coenzyme A carboxylase carboxyl transferase subunit alpha (accA, PA3639); Acetyl-coenzyme A carboxylase carboxyl transferase subunit beta (accD, PA3112); Acetyl-coenzyme A synthetase (acs, PA0887); Aconitate hydratase 1 (acnA, PA1562); Aconitate hydratase 2 (acnB, PA1787); Bifunctional protein folD (folD, PA1796); Fatty acid oxidation complex subunit alpha (fadB, PA3014); Fumarate hydratase class II (fumC, PA0854); Isocitrate dehydrogenase [NADP] (icd, PA2623); Phosphate acetyltransferase (pta, PA0835); Phosphoenolpyruvate carboxylase (ppc, PA3687); Phosphoenolpyruvate synthase (ppsA, PA1770); Succinate dehydrogenase flavoprotein subunit (sdhA, PA1583); Succinate dehydrogenase iron-sulfur subunit (sdhB, PA1584); Succinyl-CoA ligase [ADP-forming] subunit alpha (sucD, PA1589); Succinyl-CoA ligase [ADP-forming] subunit beta (sucC, PA1588)

Metabolites:
5,10-Methenyltetrahydrofolate; 5,10-Methylene-THF; 5-Methyltetrahydrofolic acid; ADP; Acetic acid; Acetoacetyl-CoA; Acetyl-CoA; Acetylphosphate; Acrylyl-CoA; Adenosine monophosphate; Adenosine triphosphate; Carbon dioxide; Citric acid; Coenzyme A; Fumaric acid; Hydrogen carbonate; Hydrogen ion; Hydroquinone; Isocitric acid; L-Malic acid; Malonyl-CoA; NAD; NADH; NADP; NADPH; Oxalacetic acid; Oxalosuccinic acid; Phosphate; Phosphoenolpyruvic acid; Propionyl-CoA; Pyrophosphate; Pyruvic acid; Quinone; Succinic acid; Succinyl-CoA; Water; alpha-Ketoglutarate; cis-Aconitic acid

Pathway: Reductive carboxylate cycle (CO2 fixation) (pae00720)